Azin2 (MGI:MGI:2442093)
GO-CAM causal activity model. Organism: Mus musculus.

Annotated activities:
- Azin2 acts causally upstream of or within ornithine metabolic process [direct assay: PMID 16916800]
- Azin2 has not arginine decarboxylase activity [direct assay: PMID 16916800]
- Azin2 has not ornithine decarboxylase activity [direct assay: PMID 16916800]
- Azin2 has ornithine decarboxylase activator activity [genetic interaction: PMID 16916800]
- Azin2 has protein binding; input Oaz1 [physical interaction: PMID 16916800]
- Azin2 has protein binding; input Oaz2 [physical interaction: PMID 16916800]
- Azin2 has protein binding; input Oaz3 [physical interaction: PMID 16916800]
Other statements:
- Azin2 (located in mitochondrion) [direct assay: PMID 16916800]